MNXR119159: lanosterol O-acyltransferase

Reaction: (9Z)-octadecenoyl-CoA (MNXM1364155) + lanosterol (MNXM736942) = lanosteryl oleate (MNXM59726) + CoA (MNXM727276)
Mass and charge balanced.
Compounds:
- (9Z)-octadecenoyl-CoA (MNXM1364155; chebi:57387), C39H64N7O17P3S, charge -4, SMILES CCCCCCCC/C=C\CCCCCCCC(=O)SCCNC(=O)CCNC(=O)[C@H](O)C(C)(C)COP(=O)([O-])OP(=O)([O-])OC[C@H]1O[C@@H](N2C=NC3=C2N=CN=C3N)[C@H](O)[C@@H]1OP(=O)([O-])[O-]
- lanosterol (MNXM736942; chebi:16521), C30H50O, charge 0, SMILES CC(C)=CCC[C@@H](C)[C@H]1CC[C@@]2(C)C3=C(CC[C@]12C)[C@@]1(C)CC[C@H](O)C(C)(C)[C@@H]1CC3
- lanosteryl oleate (MNXM59726; chebi:52382), C48H82O2, charge 0, SMILES CCCCCCCC/C=C\CCCCCCCC(=O)O[C@H]1CC[C@]2(C)C3=C(CC[C@H]2C1(C)C)[C@]1(C)CC[C@H]([C@H](C)CCC=C(C)C)[C@@]1(C)CC3
- CoA (MNXM727276; chebi:57287), C21H32N7O16P3S, charge -4, SMILES CC(C)(COP(=O)([O-])OP(=O)([O-])OC[C@H]1O[C@@H](N2C=NC3=C2N=CN=C3N)[C@H](O)[C@@H]1OP(=O)([O-])[O-])[C@@H](O)C(=O)NCCC(=O)NCCS
EC numbers: 2.3.1.26 (sterol O-acyltransferase)

The same reaction in each source database:
- MetaCyc RXN-15132 (lanosterol O-acyltransferase): oleoyl-CoA + lanosterol => lanosteryl oleate + coenzyme A
- ModelSEED rxn48153 (lanosterol O-acyltransferase): Lanosterol + cis-octadec-9-enoyl-coa = CoA + lanosta-8,24-dien-3beta-yl (9Z)-octadec-9-enoate
